A logical model

- PTEN: symbol S_92; in cytosol; initial 0; levels 0-1. PTEN = phosphatase and tensin homolog UniProt ID: P60484 Gene Name: PTEN Gene ID: 5
- PRKCZPar3Tiam1: symbol S_93; in cytosol; initial 0; levels 0-1. PRKCZPar3Tiam1 Complex
- Ikkb_Ikky_Ikka: symbol S_94; in cytosol; initial 0; levels 0-1. Inhibitor of kappa light polypeptide gene enhancer in B-cells, kinase alpha, beta, gamma complex alpha
- CSK: symbol S_96; in cytosol; initial 0; levels 0-1. c-src tyrosine kinase UniProt ID: P41240
- Gai: symbol S_97; in cytosol; initial 0; levels 0-1. Guanine nucleotide binding protein (G protein) alpha
- PKA: symbol S_98; in cytosol; initial 0; levels 0-1. Protein kinase A UniProt ID: P12370
- GRK: symbol S_99; in cytosol; initial 0; levels 0-1. G protein-coupled receptor kinase (unspecified)
- B_arrestin: symbol S_100; in cytosol; initial 0; levels 0-1. Beta-adrenergic receptor kinase 1 UniProt ID: P25098
- CDKN1A_p21: symbol S_101; in cytosol; initial 0; levels 0-1
- Sre: symbol S_102; in cytosol; initial 0; levels 0-1. Serum response factor UniProt ID: P1183
- CBLB: symbol S_103; in cytosol; initial 0; levels 0-1. E3 ubiquitin-protein ligase CBL-B UniProt ID: Q13191 Gene Name: CBLB Gene ID: 868
- CARMA1BCL10MALT1: symbol S_104; in cytosol; initial 0; levels 0-1. CARD11: caspase recruitment domain family, member 11
- CD4: symbol S_105; in cytosol; initial 0; levels 0-1. T-cell surface glycoprotein CD4 UniProt ID: P01730
- RAC: symbol S_106; in cytosol; initial 0; levels 0-1. ras-related C3 botulinum toxin substrate (RAC1)
- JAK3: symbol S_107; in cytosol; initial 0; levels 0-1. Janus kinase 3 [Homo sapiens (human)]
- PAK: symbol S_108; in cytosol; initial 0; levels 0-1. p21 protein (Cdc42/Rac)-activated kinase
- rt: symbol S_109; in cytosol; initial 0; levels 0-1. HIV-1 Reverse Transcriptase
- IKB: symbol S_110; in cytosol; initial 0; levels 0-1. Represents the inhibitor of nuclear factor kappa-B. Inhibitor of nuclear factor kappa-B kinase subunit beta UniProt ID: O14920 Gene Name:&nb
- MAP4K1_Hpk1: symbol S_112; in cytosol; initial 0; levels 0-1. mitogen-activated protein kinase kinase kinase kinase 1 UniProt ID: Q929
- vif: symbol S_113; in cytosol; initial 0; levels 0-1. HIV-1 Viral Infectivity factor
- FOXO3: symbol S_115; in cytosol; initial 0; levels 0-1. forkhead box O3 UniProt ID: O43524 Gene Name: FOXO3 Gene ID: 2309
- CBL: symbol S_116; in cytosol; initial 0; levels 0-1. Cbl proto-oncogene, E3 ubiquitin protein ligase
- PKCth: symbol S_117; in cytosol; initial 0; levels 0-1. Protein kinase C theta type UniProt ID: Q04759 Gene Name: PKC
- DGK: symbol S_118; in cytosol; initial 0; levels 0-1. There are several different individual diacylglycerol kinases. Diacylglycerol kinase alpha, UniProt ID: P23743 Diacylglycero
- GaiGby: symbol S_119; in cytosol; initial 0; levels 0-1. Guanine nucleotide binding protein (G protein) alpha beta gamma complex alpha
- CTNNB1_bcat: symbol S_121; in cytosol; initial 0; levels 0-1. Catenin (cadherin-associated protein) beta 1 UniProt ID: P35
- cAMP: symbol S_122; in cytosol; initial 0; levels 0-1. Cyclic adenosine monophosphate
- NFAT: symbol S_123; in cytosol; initial 0; levels 0-1. nuclear factor of activated T-cells, cytoplasmic, calcineurin-dependent (NFAT homolog)
- FYN: symbol S_124; in cytosol; initial 0; levels 0-1. FYN oncogene related to SRC, FGR, YES
- P_REX1: symbol S_125; in cytosol; initial 0; levels 0-1. phosphatidylinositol-3,4,5-trisphosphate-dependent Rac exchange factor 1
- capsid: symbol S_126; in cytosol; initial 0; levels 0-1. HIV-1 capsid protein (CA)
- gp120: symbol S_127; in cytosol; initial 0; levels 0-1. HIV-1 Surface protein UniProt ID: R4GRV3
- RHOA: symbol S_128; in cytosol; initial 0; levels 0-1. Uniprot ID :P61586
- PAG: symbol S_129; in cytosol; initial 0; levels 0-1. phosphoprotein associated with glycosphingolipid microdomains
- NOX4: symbol S_130; in cytosol; initial 0; levels 0-1. NADPH oxidase 4 UniProt ID: Q9NPH5 Gene Name: NOX4
- MAPK8_JNK: symbol S_131; in cytosol; initial 0; levels 0-1. mitogen-activated protein kinase 8&9 UniProt ID: P45983
- BCL2L1: symbol S_132; in cytosol; initial 0; levels 0-1. BCL2-like 1 UniProt ID: Q07817
- PLCB: symbol S_133; in cytosol; initial 0; levels 0-1. phospholipase C, beta
- CaN: symbol S_134; in cytosol; initial 0; levels 0-1. Calcineurin protein phosphatase
- BAD: symbol S_135; in cytosol; initial 0; levels 0-1. Bcl2 antagonist of cell death Uniprot ID: Q92934 Gene Name: BAD Gene ID: 572
- FOS: symbol S_137; in cytosol; initial 0; levels 0-1. FBJ murine osteosarcoma viral oncogene homolog UniProt ID: P01100 Gene Name: FOS Gene ID: 2353
- PIP2: symbol S_138; in cytosol; initial 0; levels 0-1. Phosphatidylinositol diphosphate

Logical rules
- DAG: level 1 if S_6 = 1 and S_138 = 1 or S_133 = 1 and S_138 = 1; otherwise 0
   inputs: DGK (inhibits), PIP2 (activates), PLCB (activates), PLCy1 (activates)
   PIP2 in conjunction with PLCy1 positively regulate DAG [1, 2, 3]. PIP2 in conjunction with PLCB positively regulate DAG [1, 2, 3]. DGK inhibits DAG [1, 4, 5].
- CRK: level 1 if S_3 = 1; otherwise 0
   inputs: ZAP70 (activates)
   ZAP70 positively regulates CRK [1, 2].
- ZAP70: level 1 if S_127 = 1 and S_11 = 1 or S_55 = 1 and S_37 = 1; otherwise 0
   inputs: gp120 (activates), CBL (inhibits), PTPN6_SHP1 (inhibits), ABL (activates), TCR (activates), LCK (activates)
   ZAP70 is positively regulated under ABL and TCR, while a negative regulation from CBL occurs [1, 2, 3]. gp120 in conjunction with LCK positively regulate ZAP70 [1, 8]. PTPN6_SHP2 negatively regulates ZAP70 [1, 4, 5]. CBL independently negatively regulates ZAP70 [1, 6, 7].
- CCR5_CXCR4: level 1 if S_127 = 1 or S_78 = 1 or S_5 = 1; otherwise 0
   inputs: gp120 (activates), tat (inhibits), Chemokine (activates), gp41 (activates), nef (inhibits)
   Chemokine activates CCR5_CXCR4 [1, 2, 3]. Gp120 activates CCR5_CXCR4 [1, 4, 5]. Gp41 activates CCR5_CXCR4 [1, 6]. Nef inhibits CCR5_CXCR4 [1, 7]. Tat inhibits CCR5_CXCR4 [1, 8, 9].
- PLCy1: level 1 if S_21 = 1 or S_3 = 1 and S_50 = 1 and S_70 = 1 and S_36 = 1 and S_21 = 1 and not (S_116 = 1) or S_30 = 1 or S_127 = 1 and S_11 = 1 or S_36 = 1 and S_50 = 1 and S_54 = 1 and S_3 = 1 and S_21 = 1 and not (S_116 = 1); otherwise 0
   inputs: VAV1 (activates), tat (activates), gp120 (activates), ITK (activates), CBL (inhibits), ZAP70 (activates), Rik (activates), LCK (activates), LAT (activates), LCP2_SLP76 (activates)
   LAT activates PLCy1 [1, 2, 3]. Tat positively regulates PLCy1 [1, 7, 8]. Gp120 in conjunction with LCK positively regulates PLCy1 [1, 6]. LAT and LCP2_SLP76, ZAP70, VAV1, ITK all positively regulates PLCy1 in conjnction, while CBL negatively regulates PLCy1 [1, 4, 5]. LAT and LCP2_SLP76, ZAP70, VAV1, Rik all positively regulates PLCy1 in conjnction, while CBL negatively regulates PLCy1 [1, 4, 5].
- nef: level 1 if S_36 = 1 or S_98 = 1; otherwise 0
   inputs: PKA (activates), LCP2_SLP76 (activates)
   LCP2_SLP76 positively regulates nef [1, 2]. PKA positively regulates nef [1, 3].
- matrix: level 1 if S_91 = 1 or S_108 = 1 or S_117 = 1 or S_58 = 1 or S_7 = 1 or S_39 = 1; otherwise 0
   inputs: PAK (activates), MAPK1_3_Erk (activates), PKCB_D (activates), PRKCZ (activates), nef (activates), PKCth (activates)
   MAPK1_3_Erk activates matrix [1, 2]. PAK activates matrix [1, 3]. Nef activates matrix [1, 3]. PKCth activates matrix [1, 3, 4, 5]. PRKCZ activates matrix [1, 3, 4, 5]. PKCB_D activates matrix [1, 3, 4, 5].
- CTLA4: level 1 if S_17 = 1; otherwise 0
   inputs: vpr (activates)
   Vpr positively regulates CTLA4 [1, 2, 3].
- PDPK1: level 1 if S_24 = 1; otherwise 0
   inputs: PIP3 (activates)
   Pip3 positively regulates PDPK1 [1, 2, 3].
- LCK: level 1 if S_29 = 1 and S_105 = 1 and not (S_73 = 1 or S_96 = 1) or S_79 = 1 or S_30 = 1 or S_127 = 1; otherwise 0
   inputs: CD45 (activates), gp120 (dual effect), tat (activates), CSK (inhibits), CBL (inhibits), PTPN6_SHP1 (inhibits), gp41 (inhibits), nef (inhibits), CD4 (activates), gp160 (activates)
   gp160 activates LCK [1, 6]. gp120 activates LCK [1, 7, 8, 9]. Tat activates LCK [1, 16]. CD45 in conjunction with CD4 positively regulate, while either CSK or PTPN6_SHP1 negatively regulate LCK [1, 2]. CSK independently negatively regulates LCK [1, 3, 4]. CBL inhibits LCK [1, 5]. gp120 inhibits LCK [1, 10, 11, 12]. gp41 inhibits LCK [1, 13]. nef inhibits LCK [1, 14, 15].
- JUN: level 1 if S_131 = 1; otherwise 0
   inputs: MAPK8_JNK (activates)
   MAPK3_JNK positively regulates JUN [1, 2]
- protease: level 1 if not (S_58 = 1 or S_39 = 1 or S_117 = 1); otherwise 0
   inputs: PKCB_D (inhibits), PRKCZ (inhibits), PKCth (inhibits)
   PKCth negatively regulates protease [1, 2]. PRKCZ negatively regulates protease [1, 2]. PKCB_D negatively regulates protease [1, 2].
- PTK2: level 1 if S_127 = 1 and S_105 = 1 or S_30 = 1 or S_63 = 1; otherwise 0
   inputs: tat (activates), gp120 (activates), Src (activates), PTEN (inhibits), CD4 (activates)
   Src activates PTK2 [1, 2, 3, 4, 5]. PTEN inhibits PTK2 [1, 6]. CD4 in conjunction with gp120 positively regulate PTK2 [1, 7, 8]. Tat activates PTK2 [1, 9, 10].

This is HIV-1 interactions with T Cell Signalling Pathway (SBML model, repository soli/trap-spaces-as-siphons).

Publication: PMID 25431332

Motivation: Human immunodeficiency virus type 1 (HIV-1) hijacks host cellular processes to replicate within its host. Through interactions with host proteins, it perturbs and interrupts signaling pathways that alter key cellular functions. Although networks of viral–host interactions have been relatively well characterized, the dynamics of the perturbation process is poorly understood. Dynamic models of infection have the potential to provide insights into the HIV-1 host interaction. Results: We employed a logical signal flow network to model the dynamic interactions between HIV-1 proteins and key human signal transduction pathways necessary for activation of CD4+ T lymphocytes. We integrated viral–host interaction and host signal transduction data into a dynamic logical model comprised of 137 nodes (16 HIV-1 and 121 human proteins) and 336 interactions collected from the HIV-1 Human Interaction Database. The model reproduced expected patterns of T-cell activation, co-stimulation and co-inhibition. After simulations, we identified 26 host cell factors, including MAPK1&3, Ikkb-Ikky-Ikka and PKA, which contribute to the net activation or inhibition of viral proteins. Through in silico knockouts, the model identified a further nine host cell factors, including members of the PI3K signalling pathway that are essential to viral replication. Simulation results intersected with the findings of three siRNA gene knockout studies and identified potential drug targets. Our results demonstrate how viral infection causes the cell to lose control of its signalling system. Logical Boolean modelling therefore provides a useful approach for analysing the dynamics of host–viral interactions with potential applications for drug discovery. (part 3 of 4)